SynGO synapse annotation of Nectin3
GO-CAM causal activity model. Organism: Mus musculus.
Rationale: "We further examined the impact of nectin-3 downregulation on spine density in new DG granule cells (Figure 4), and observed that nectin-3 knockdown evoked a reduction of spines, especially thin spines, in the medial ML (thin: t10=2.441, P=0.035; total: t10=2.318, P=0.043; independent t-test). In comparison, consistent with our previous findings,19 spine density in the medial ML of DG remained unchanged in adult mice with early-life stress exposure (Supplementary Figure S7).". Experimental description: M&M: "Adult male and female C57BL/6N mice (12 weeks old; Vital River Laboratories, Beijing, China) were used for breeding in Experiment 1. " "We used AAV2/8 and RV vectors (Obio Technology, Shanghai, China) to suppress nectin-3 expression in DG neurons. The short hairpin RNA (shRNA) sequence (5'-TGTGTCCTGGAGGCGGCAAAGCACAACTT-3') targeting nectin-3 has been validated previously.21 AAV-shSCR (AAV2/8-U6-scrambled.shRNA-terminator-CAG-EGFP-WPRE-BGH-polyA, 3.5 × 1012 viral genomes per ml), AAV-shNEC (AAV2/8-U6-Nectin-3.shRNA-terminator-CAG-EGFP-WPRE-BGH-polyA, 3.9 × 1012 viral genomes per ml), RV-shSCR (RV-EF1A-EGFP-U6-scrambled.shRNA-terminator-CAG-WPRE-BGH-polyA, 1.8 × 1010 viral genomes per ml) and RV-shNEC (RV-EF1A-EGFP-U6-Nectin-3.shRNA-terminator-CAG-WPRE-BGH-polyA, 4.2 × 1010 viral genomes per ml) were generated and purified by Obio Technology." antibody: rabbit anti-nectin-3 (1:1000; ab63931, Abcam, Cambridge, UK)
Gene products: Nectin3

Annotated activities:
1. activity of Nectin3 [PMID 28872640]
   part of: regulation of postsynapse assembly (occurs in hippocampal formation) [PMID 28872640]